Peptidyl-Carrier-Protein-L-proline (cpd36315) in ModelSEED biochemistry

formula C19H34N4O9PR2S, charge 1; SMILES *[NH2+][C@@H](COP(=O)([O-])OCC(C)(C)[C@@H](O)C(=O)NCCC(=O)NCCSC(=O)[C@@H]1CCC[NH2+]1)C(*)=O

Synonyms: an L-prolyl-[peptidyl-carrier protein]

MetaCyc Peptidyl-Carrier-Protein-L-proline

Formed in:
- ATP + L-Proline + ACP <=> PPi + AMP + Peptidyl-Carrier-Protein-L-proline (rxn41986, EC 6.2.1.53)
- ACP + (L-prolyl)adenylate <=> AMP + H+ + Peptidyl-Carrier-Protein-L-proline (rxn42198)
Consumed in:
- 2 ETF-Oxidized + Peptidyl-Carrier-Protein-L-proline <=> H+ + 2 ETF-Reduced + PCP-pyrrole-2-carboxylate (rxn44710)
- NADPH + Peptidyl-Carrier-Protein-L-proline + Trp-Tryptophanyl-Carrier-Proteins <=> H2O + NADP + H+ + 2 ACP + (S)-3-(indol-3-ylmethyl)-6,7,8,8a-tetrahydropyrrolo[1,2-a]pyrazin-1-one (rxn57928)
- Peptidyl-Carrier-Protein-L-proline + Trp-Tryptophanyl-Carrier-Proteins <=> 2 H+ + 2 ACP + Brevianamide F (rxn58126)